N-acetylhexosamine 1-kinase
KEGG ortholog K13059
Symbol: nahK, lnpB
EC: 2.7.1.162

Reactions catalysed:
  ATP + N-Acetyl-D-hexosamine <=> ADP + N-Acetyl-alpha-D-hexosamine 1-phosphate (R08962)

Functional classification:
  KEGG Orthology (KO) > Not Included in Pathway or Brite > Unclassified: metabolism > Enzymes with EC numbers
  Enzymes > 2. Transferases > 2.7  Transferring phosphorus-containing groups > 2.7.1  Phosphotransferases with an alcohol group as acceptor > 2.7.1.162  N-acetylhexosamine 1-kinase

References:
  Nishimoto M and Kitaoka M. Identification of N-acetylhexosamine 1-kinase in the complete lacto-N-biose I/galacto-N-biose metabolic pathway in Bifidobacterium longum. Appl Environ Microbiol 73:6444-9 (2007) doi:10.1128/AEM.01425-07
